Class: enzyme

Ligands:
Citrusinine II (inhibitor, inhibition; pKi 5.4; human; PMID 21277783)
VBY-825 (inhibitor, inhibition; pKi 9.6; human; PMID 20447439)
citibrasine (inhibitor, inhibition; pKi 6.7; human; PMID 21277783)
petesicatib (inhibitor, inhibition; pIC50 6.2; human; PMID 28584258)

Target: cathepsin V
Family: C1: Papain
Genes: human CTSV; rat Ctsl